Transferred to 2.1.1.187 and 2.1.1.188
EC 2.1.1.51
Class: Transferases > Transferring one-carbon groups > Methyltransferases

Comment:
* Transferred entry: rRNA (guanine-N1-)-methyltransferase. Now covered by EC 2.1.1.187 [23S rRNA (guanine745-N1)-methyltransferase] and EC 2.1.1.188 [23S rRNA (guanine748-N1)-methyltransferase].

History:
* EC 2.1.1.51 created 1976, deleted 2010
